ATP:cobinamide Cobeta-adenosyltransferase
KEGG reaction R07268

## Equation
ATP + Cobinamide <=> Triphosphate + Adenosyl cobinamide

## Compounds
  ATP (C00002, C10H16N5O13P3)
  Triphosphate (C00536, H5P3O10)
  Cobinamide (C05774, C48H72CoN11O8)
  Adenosyl cobinamide (C06508, C58H84CoN16O11)

## Substrate-product pairs
  Cobinamide / Adenosyl cobinamide (RC00533)

## Pathways
  Porphyrin metabolism (map00860)

## Enzymes
  corrinoid adenosyltransferase (EC 2.5.1.17)

## Orthologs
  cob(I)alamin adenosyltransferase (MMAB, pduO, K00798): human MMAB
  cob(I)alamin adenosyltransferase (cobA, btuR, K19221): E. coli btuR

## Cross-references
  RHEA: 14728
